Break-Free CLP
Mus musculus, Comparative Toxicogenomics Database, MeSH C504377

Effects on cell and tissue processes:
- Break-Free CLP results in decreased alkaline phosphatase activity, in Serum (PMID 16025432)
